Polymyxin B
Oryctolagus cuniculus, Comparative Toxicogenomics Database, MeSH D011112

Interactions in context:
- Polymyxin B affects the reaction [PRL protein results in increased expression of CSN1S1 mRNA] (PMID 8472863)
- Polymyxin B affects the reaction [PRL protein results in increased secretion of CSN1S1 protein] (PMID 8472863)
